NCA3 (SGD:S000003652)
GO-CAM causal activity model. Organism: Saccharomyces cerevisiae S288C.

Annotated activities:
- NCA3 acts in proton motive force-driven mitochondrial ATP synthesis [genetic interaction: PMID 7586026]
- NCA3 has no recorded molecular function [no data found: GO_REF:0000015]
Other statements:
- NCA3 (located in fungal-type vacuole) [high throughput direct assay: PMID 26928762]